Reaction: H(+) (MNXM1) [side 1] + ADP (MNXM40333) [side 1] + Phosphatidylglycerol dihexadecanoyl (MNXM734043) [side 2] + phosphate (MNXM9) [side 1] = ATP (MNXM3) [side 1] + Phosphatidylglycerol dihexadecanoyl (MNXM734043) [side 1] + H2O (WATER) [side 1]
Mass and charge balanced. Transport between compartments.
Compounds:
- H(+) (MNXM1; mnx:PROTON), H, charge 1, SMILES [H+]
- ADP (MNXM40333; chebi:456216), C10H12N5O10P2, charge -3, SMILES NC1=NC=NC2=C1N=CN2[C@@H]1O[C@H](COP(=O)([O-])OP(=O)([O-])[O-])[C@@H](O)[C@H]1O
- Phosphatidylglycerol dihexadecanoyl (MNXM734043; seedM:cpd15538)
- phosphate (MNXM9; chebi:43474), HO4P, charge -2, SMILES [H]OP(=O)([O-])[O-]
- ATP (MNXM3; chebi:30616), C10H12N5O13P3, charge -4, SMILES NC1=NC=NC2=C1N=CN2[C@@H]1O[C@H](COP(=O)([O-])OP(=O)([O-])OP(=O)([O-])[O-])[C@@H](O)[C@H]1O
- H2O (WATER; mnx:WATER), H2O, charge 0, SMILES [H]O[H]

The same reaction in each source database:
- ModelSEED: H2O [inside] + ATP [inside] + Phosphatidylglycerol dihexadecanoyl [inside] = ADP [inside] + Phosphate [inside] + H+ [inside] + Phosphatidylglycerol dihexadecanoyl [outside]

Names: phosphatidylglycerol transport via ABC system (n-C16:0, periplasm); PG160abcpp; phosphatidylglycerol transport via ABC system (n-C16:0)

Source identifiers: ModelSEED rxn09088
MetaNetX MNXR145955
